Rnf2: innate immunity interactions
Curated in InnateDB. Organism: Mus musculus.

- Eed interacts with Rnf2 (physical association). coimmunoprecipitation, stem cell, embryo, PMID 24457600; affinity chromatography technology, PMID 24457600
- Phc2 interacts with Rnf2 (physical association). affinity chromatography technology, PMID 16024804; affinity chromatography technology, PMID 20471950; affinity chromatography technology, PMID 17296600; anti bait coimmunoprecipitation, Embryo, PMID 16024804; pull down, PMID 16359901; two hybrid, PMID 9627119; affinity chromatography technology, PMID 22496869